MNXR157776: MNXR80417

Reaction: 1,4-alpha-D-glucan = Glycogen
Not balanced or not checked.

The same reaction in each source database:
- BiGG GLGB (MNXR80417): Glycogen C6H10O5 = 1,4-alpha-D-glucan
